Most important approaches to melanoma treatment
Tumor Microenvironment: Implications in Melanoma Resistance to Targeted Therapy and Immunotherapy. Italia Falcone, et al. Cancers (Basel). 2020 Oct;12(10):2870. PMC7601592, F1

Schematic representation of the most important approaches to melanoma treatment. (A) Mitogen-activated protein kinase (MAPK) signaling is often deregulated in melanoma and, for this reason, several drugs against the components of the pathway have been developed. Although less frequently mutated, the v-kit Hardy–Zuckerman 4 feline sarcoma viral oncogene homolog (KIT) receptor tyrosine kinase, represents another molecular target for certain melanomas, and KIT inhibitors can be used in combination with chemotherapy or immunotherapy. (B) Cytotoxic T-lymphocyte-associated protein 4 (CTLA-4), interacting with B7 ligands present on the surface of dendritic cells (DCs), prevents the activation of T lymphocytes. The functional block of CTLA-4 mediated by monoclonal antibodies supports the interaction between B7 ligands and CD28, positive regulator receptor of the T lymphocyte activity. (C) Melanoma cells usually express elevated levels of programmed death ligand (PDL) 1 and 2, which, through interaction with programmed cell death protein 1 (PD-1) receptor on T cells, block their activation. Pharmacological inhibition of the PD-1 axis restores T cells’ ability to recognize and kill tumor cells.

Candidate Homo sapiens genes, from OCR of the figure and alias matching: KIT, CD28, BRAF
